Pathway figure: System level modeling and analysis of TNFA mediated sphingolipid signaling pathway in neurological disorders for the prediction of therapeutic targets
Paper: System level modeling and analysis of TNF-α mediated sphingolipid signaling pathway in neurological disorders for the prediction of therapeutic targets. Sanam Banaras, et al. Front Physiol. 2022;13:872421. PMC9437628, F2
Candidate Homo sapiens genes, from OCR of the figure and alias matching: CASP2, TNF, FADD, CASP8, TRADD, TRAF2, CASP9, CASP3

Caption: TNF-α mediated Sphingomyelin Signaling Pathway- The pathway starts from the binding of TNF-α with TNF receptor 1. The binding of TNF-α trimer with TNFR1 leads to receptor trimerization. It is followed by the recruitment of three cytosolic adaptor proteins, namely, TRADD, RAIDD, and FAN. TRADD and RAIDD bind with the DD of TNFR1 while FAN binds with its NSD. The recruitment of TRADD causes the recruitment of three additional adapter proteins, namely, RIP, TRAF2, and FADD. The RIP along with RAIDD (another death domain-containing molecule) induces activation of caspase 2, which leads to apoptosis. FADD allows the activation of caspase 8 via interacting with its DED domain (death effector domain). TRAF2 is capable of interacting with NIK (NF-κB Inducing Kinase) which belongs to the MEKK family. NIK phosphorylates its target IKK (Inhibitor of κB Kinase) which ultimately leads to the activation of NF-κB. NF-κB produces an anti-apoptotic effect by promoting transcription of cellular inhibitor of apoptosis protein 2 (c-IAP2), which blocks the caspase 8 activation and consequently apoptosis. In the sphingolipid metabolic pathway, sphingomyelinases (SMase) catalyze the conversion of sphingomyelin to ceramide. In neurons, ceramide is produced by the hydrolysis of sphingomyelin via acidic (A-SMase) or neutral (N-SMase). The activation of both forms of SMases is mediated by the TNF-α signaling cascade. The adaptor proteins TRADD and FADD induce the activity of acid SMase, whereas FAN is associated with the activation of neutral SMase. Ceramide, generated in response to acid sphingomyelinase, activates aspartyl protease cathepsin D responsible for the cleavage and activation of pro-apoptotic Bid (family member Bcl-2). The elevated levels of ceramide cause increased permeability of mitochondria which induces the release of cytochrome C from the mitochondria. It causes the activation of caspases 3 and 9, ultimately leading to apoptosis via an intrinsic pathway. On the other hand, ceramide produced via neutral sphingomyelinase (nSMase) directly activates two target enzymes, namely, CAPK (ceramide activated protein kinase) and CAPP (ceramide activated protein phosphatase) (). Both of them are capable of evoking signaling that leads to apoptosis. CAPK phosphorylates raf-1, which enhances its activity towards MEK (MAPK kinase). The MAPK signaling cascade induces activation of ERK cascade, which either results in cell cycle arrest and cell death or contributes to neuronal cell survival depending upon the form of ERK activated. On the other hand, CAPP (comprising of serine-threonine phosphatases PP1 and PP2A) moves the system towards apoptosis by inactivating Akt.
